EC 2.7.1.1: hexokinase (BRENDA) (part 9 of 17)
Reaction: ATP + D-hexose = ADP + D-hexose 6-phosphate
Source tissue in Rattus norvegicus: skeletal muscle (hexokinase type II, best source of enzyme) [Easterby 1982]; hepatoma cell line (AS-30D, highly glycolytic tumor cells) [Nakashima 1988]; erythrocyte (only one enzyme form) [Serafini 1986]; erythrocyte (hexokinase type I) [Serafini 1986]; reticulocyte (contains 3.6fold the enzyme found in mature erythrocytes, hexokinase type I) [Serafini 1986]; liver (hexokinase IV or D) [Vandercammen 1991]; brain [Nemat-Gorgani 1985, Iynedjian 2009, Ziamajidi 2017]; Novikoff hepatoma cell (Novikoff ascites-hepatoma cells, hexokinases A, B and C, but not D) [Radojkovic 1987]; brain (hexokinase I) [White 1989, Sebastian 1999]; Langerhans cell (pancreatic islets of Langerhans cells: hexokinase I and IV mRNA in beta cells, not type II and III, but HK I activity probably originates mainly from contaminating pancreatic exocrine cells) [Schuit 1999]; pancreas (islets of Langerhans cells: hexokinase I and IV mRNA in beta cells, not type II and III, but HK I activity probably originates mainly from contaminating pancreatic exocrine cells) [Schuit 1999]; astrocyte (hexokinase I: predominant in normal brain, hexokinase II: increased in brain tumors, ethylnitrosourea-induced 36B-10 astrocytic F-344 rat brain tumor cell line) [Muzi 2001]; glioma cell (hexokinase I, predominant in normal brain) [Muzi 2001]; glioma cell (hexokinase II, increased in brain tumors, ethylnitrosourea-induced 36B-10 astrocytic F-344 rat brain tumor cell line) [Muzi 2001]; pancreatic islet (beta-cells) [Tu 1996, Takeuchi 1996]; liver [Takeuchi 1996, Monasterio 2003, Brocklehurst 2004, Baltrusch 2005, Agius 2008, Iynedjian 2009, Cifuentes 2008, Polakof 2009b, Hiskett 2009]; hypothalamus [Roncero 2000]; pancreatic beta cell [Grimsby 2003, Wei 2009]; pancreatic islet [Grimsby 2003, Vilches-Flores 2009]; heart [Southworth 2007]; pancreatic islet constitutively expressed at a basal rate of 63 pmol/microgram protein/h [Zelent 2005]; AS-30D cell (153-306 times higher overexpression in rat AS-30D hepatoma cells than in normal freshly isolated rat hepatocytes. The enhanced glycolytic flux in fast-growth tumor cells is controlled by an overproduced, but glucose 6-phosphate-inhibited hexokinase) [Marin-Hernandez 2006]; hepatocyte (153-306 times higher overexpression in rat AS-30D hepatoma cells than in normal freshly isolated rat hepatocytes) [Marin-Hernandez 2006]; hypothalamus (enzyme activities increase in the ventromedial hypothalamus as the glucose concentration rises. Enzyme activities in lateral hypothalamus decreases at 2.8 mM and 20 mM glucose) [Sanz 2007]
Source tissue in Rattus norvegicus: adenohypophysis (in addition to gonadotropes the enzyme is observed in a subpopulation of corticotropes and tyrotropes) [Sorenson 2007]; corticotropic cell (a subpopulation of) [Sorenson 2007]; gonadotrophic cell [Sorenson 2007]; liver (three days of dichlorvos administration (20 ng/kg body weight) results in increase of glucokinase mRNA levels and decrease in enzyme activity) [Romero-Navarro 2006]; pancreas (three days of dichlorvos administration (20 ng/kg body weight) has no affect on pancreatic glucokinase activity as well as mRNA levels) [Romero-Navarro 2006]; pancreatic islet (glucokinase is inhibited by endogenous long-chain fatty acyl-CoA in islets from omega3-depleted rats. Such an inhibition probably participates to the alteration of D-glucose catabolism prevailing in these islets) [Zhang 2008]; neuron (key role for hexokinase activity and/or localization to the mitochondria in the regulation of neurite outgrowth in cultured adult sensory neurons) [Wang 2008]; hippocampus [Zhuravliova 2009]; INS-1 cell [Wei 2009]; hepatoma cell [Cifuentes 2008]; hindbrain (dorsal vagal complex) [Genabai 2009]; brain (the presence of glucokinase phosphorylating activity is detected in different brain areas of 21-day-old foetuses with a contribution to the total glucose-phosphorylating activity of between 17.2% and 12.4%) [Roncero 2009]; brain stem (the contribution of glucokinase to total glucose-phosphorylating activity is of 12.4% in the brainstem) [Roncero 2009]; cerebellum (the contribution of glucokinase to total glucose-phosphorylating activity is of 13.3% in the cerebellum) [Roncero 2009]; cerebral cortex (the contribution of glucokinase to total glucose-phosphorylating activity is of 15.3% in the cerebral cortex) [Roncero 2009]; hypothalamus (the hypothalamus is the region of maximum activity (17.2%)) [Roncero 2009]; cerebral cortex [Mergenthaler 2012]; cardiomyocyte (ventricular myocyte) [Roberts 2014]
Variants in Rattus norvegicus: D84A (HK I mutant with 2fold increased Ki value for the inhibitory 1,5-anhydro-D-glucitol 6-phosphate, mutation diminishes the ability of phosphate to antagonize inhibition, but has no effect on the inhibition by phosphate at higher concentrations) [Hashimoto 2002, Sebastian 1999]; D532E (HK I mutant) [Sebastian 1999]; D532K (HK I mutant) [Sebastian 1999]; D532N (HK I mutant) [Sebastian 1999]; D84E (HK I mutant, slightly increased Ki value for the inhibitory 1,5-anhydro-D-glucitol 6-phosphate, antagonistic effect of phosphate is drastically reduced, no effect on the inhibition by phosphate at higher concentrations) [Sebastian 1999]; D84K (HK I mutant, increased Ki value for the inhibitory 1,5-anhydro-D-glucitol 6-phosphate, antagonistic effect of phosphate is abolished, slightly decreased Ki value for inhibition by phosphate at higher concentrations) [Sebastian 1999]; L309R/N313Y (significantly reduced interaction with glucokinase regulatory protein) [Baltrusch 2005]; L355R/N350Y (mutant has a fivefold-higher binding affinity for glucokinase regulatory protein than wild-type glucokinase) [Baltrusch 2005]; L58R (7fold reduced interaction with glucokinase regulatory protein) [Baltrusch 2005]; L58R/N204Y (10fold reduced interaction with glucokinase regulatory protein. Mutant lacks glucose-dependent translocation by glucokinase regulatory protein) [Baltrusch 2005]; N204Y (12fold reduced interaction with glucokinase regulatory protein) [Baltrusch 2005]; F199A (mutation in mTOR signaling motif. While overexpressed wild-type enzyme associates with mTOR and raptor, mutant F199A does not show association above control levels) [Roberts 2014]
Subunits in Rattus norvegicus: monomer (1 * 108000, SDS-PAGE) [Easterby 1982]; x * 98000, SDS-PAGE [Nakashima 1988, Serafini 1986]; monomer (1 * 98000, hexokinase B, SDS-PAGE) [Radojkovic 1987]; monomer (1 * 101000, hexokinase C, SDS-PAGE) [Radojkovic 1987]; dimer (in the crystal structure) [Sebastian 1999]; x * 52000, SDS-PAGE [Tu 1996, Roncero 2000]
Molecular weight in Rattus norvegicus: 100000 Da (sedimentation equilibrium) [Easterby 1982]; 106000 Da (gel filtration) [Easterby 1982]; 108000 Da (1 * 108000, SDS-PAGE) [Easterby 1982]; 98000 Da (x * 98000, SDS-PAGE) [Nakashima 1988, Serafini 1986]; 100000 Da (HK I) [Hashimoto 2002]; 100000 Da (gel filtration) [Serafini 1986, White 1989]; 97000 Da (hexokinases B and C, gel filtration) [Radojkovic 1987]; 98000 Da (1 * 98000, hexokinase B, SDS-PAGE) [Radojkovic 1987]; 101000 Da (1 * 101000, hexokinase C, SDS-PAGE) [Radojkovic 1987]; retention of the full catalytic activity of rat brain hexokinase C-terminal half supports the suggestion that the 100000 MW hexokinase evolves from an ancestral 50000 MW yeast type hexokinase by a process of gene duplication [White 1989]; 100000 Da (hexokinase II) [Sui 2002]; 52000 Da (x * 52000, SDS-PAGE) [Tu 1996, Roncero 2000]; 52000 Da (SDS-PAGE) [Roncero 2009]
pH optimum in Rattus norvegicus: 7.5 (assay at) [Easterby 1982]; 7.4 (assay at) [Muzi 2001]; 8 (assay at) [Monasterio 2003]; 7.1 (assay at) [Brocklehurst 2004]
Temperature optimum in Rattus norvegicus: 30 °C (assay at) [Easterby 1982, Radojkovic 1987, Monasterio 2003]; 37 °C (assay at) [Schuit 1999, Brocklehurst 2004]; 25 °C (assay at) [Muzi 2001]
pI in Rattus norvegicus: 5.7 (analytical isoelectric focusing) [Easterby 1982]; 6.3-6.8 [Serafini 1986]
Stability in Rattus norvegicus: hexokinase type II is extremely unstable, hexose or thiol stabilizes [Easterby 1982]; D-glucose, glycerol and thiol-reducing agents stabilize [Radojkovic 1987]; storage of purified enzyme in D-glucose-containing phosphate buffer enhances its stability [White 1989]
Storage in Rattus norvegicus: -20°C, purified enzyme, in the presence of glucose, glycerol and thiol-reducing agents, stable [Radojkovic 1987]
Crystal structure in Rattus norvegicus: hexokinase I from brain complexed with glucose and phosphate [Sebastian 1999]
Cloning in Rattus norvegicus: cDNA encoding HK I is cloned and expressed in M+R42 cells [Hashimoto 2002, Sebastian 1999]; HK I+, a modified form of HK I with a centrally located polyalanine insert, and D84A mutants of HK I and HK I+ are expressed in M+R42 cells [Hashimoto 2002]; cDNAs coding for hexokinases II and III are cloned, hexokinase II is expressed in Pichia pastoris and hexokinase III in Schizosaccharomyces pombe [Sui 2002]; mutant HK I is cloned and expressed in M+R42 cells [Sebastian 1999]; overexpression in rat hepatocytes [Takeuchi 1996]; expression of the N-terminally His6-tagged hepatic enzyme in Escherichia coli [Brocklehurst 2004]; expressed in GT1-7 cells [Sanz 2007]; expressed in FTO-2B cells [Cifuentes 2008]; HKI and HKII linked to YFP are expressed in CHO-cells to track their subcellular location in real time and their mobilization in response to substrates [John 2011]
Purification in Rattus norvegicus: hexokinase type II, 5330fold [Easterby 1982]; erythrocyte hexokinase type I, 84000fold [Serafini 1986]; from cytosol, hexokinase B: 539fold, hexokinase C: 235fold [Radojkovic 1987]; intact hexokinase I, isolation of a catalytically active 51 kDa C fragment and a 52 kDa N fragment without catalytic activity [White 1989]; recombinant hexokinases II and III, expressed in yeast [Sui 2002]; hexokinase I from brain [Sebastian 1999]; from liver, to homogeneity [Monasterio 2003]; recombinant N-terminally His6-tagged hepatic enzyme from Escherichia coli by nickel affinity chromatography to over 90% purity [Brocklehurst 2004]
Application in Rattus norvegicus: medicine (given the combined prominent role of glucokinase on insulin secretion and hepatic glucose metabolism where the GK-GKRP mechanism is involved, activation of glucokinase has a new therapeutic potential in the treatment of type 2 diabetes) [Futamura 2006]
Names used in Rattus norvegicus: glucokinase [Monasterio 2003, Agius 2008, Nishimura 2009, Iynedjian 2009, Wei 2009, Cifuentes 2008, Polakof 2009b, Genabai 2009, Roncero 2009, Vilches-Flores 2009, Hiskett 2009]; hexokinase D [Monasterio 2003, Iynedjian 2009]; hexokinase IV [Brocklehurst 2004, Iynedjian 2009]; GK [Grimsby 2003]; hexokinase type I [Southworth 2007]; hexokinase type II [Southworth 2007]; HK [Southworth 2007]; HK II [Southworth 2007]; GCK [Iynedjian 2009, Polakof 2009b, Genabai 2009]; ATP:D-hexose 6-phosphotransferase [Cifuentes 2008]; hexokinase type I (substitutes for glucokinase in hepatomas and in embryonic livers) [Cifuentes 2008]; hexokinase type II (substitutes for glucokinase in hepatomas and in embryonic livers) [Cifuentes 2008]; hexokinase type IV [Cifuentes 2008]; HKI (substitutes for glucokinase in hepatomas and in embryonic livers) [Cifuentes 2008]; HKII (substitutes for glucokinase in hepatomas and in embryonic livers) [Cifuentes 2008]; HK4 [Hiskett 2009]; HKI [John 2011]; HKII [John 2011, Mergenthaler 2012]; hexokinase II [Mergenthaler 2012]; hexokinase-II [Roberts 2014]; HK-I [Ziamajidi 2017]

Protein in Saccharomyces cerevisiae: overproducing transformed strain WAY.10-1C, isoenzymes PI and PII [Jacob 1991]; 3 isoenzymes PI, PII and glucokinase [Herrero 1985]; isoenzymes I and II [Machado de Domenech 1980]; studied in [Siebenlist 1980, Mulcahy 2002, Gao 2003, Romero 2005, Olsen 2007, Claeyssen 2007, Wang 2009]; haploid strain cat1.S3-14A of genotype a his MAL2-8c MAL3 SUC3, isoenzymes PI and PII [Kopetzki 1982]; 3 isoenzymes: PI, PII and PIIM: a posttranslational modified PII isoenzyme [Kopetzki 1985]; HXK2 (P04807) [Kumar 2004, Gharbi 2007, Lilie 2011]; HXK1 (P04806) [Miller 2007, Berthels 2008, Kuser 2008, Bergdahl 2013]
Reaction and mechanism in Saccharomyces cerevisiae: ATP + D-hexose = ADP + D-hexose 6-phosphate (random process) [Mulcahy 2002]; ATP + D-hexose = ADP + D-hexose 6-phosphate (catalytic residues in the D-glucose binding site are Glu269, Glu302, and Asp211) [Romero 2005]
Natural substrates and products in Saccharomyces cerevisiae: hexokinase PI is a constitutive enzyme, hexokinase PII and glucokinase are regulated by the carbon source used [Herrero 1985]; D-glucose + ATP -> D-glucose 6-phosphate + ADP (hexokinase isoenzymes are particularly important in glycolytic flux and, in addition, hexokinase PII, hexokinase PIIM or both are also responsible for the overall regulation of carbohydrate metabolism, role in glucose repression) [Kopetzki 1985]; ATP + D-fructose -> ADP + D-fructose 6-phosphate [Gao 2003, Kumar 2004]; ATP + D-glucose -> ADP + D-glucose 6-phosphate (first step in the process of glycolysis) [Gao 2003]; ATP + D-mannose -> ADP + D-mannose 6-phosphate [Gao 2003]; ATP + D-glucose -> ADP + D-glucose 6-phosphate [Kumar 2004, Romero 2005]; G/F discrepancy in Saccharomyces cerevisiae is not related to the maximal hexokinase activity in vitro with glucose or fructose as substrate or to the ratio between the Km values for glucose and fructose phosphorylation but might rather be related to the actual fructose phosphorylating activity at physiological fructose levels in vivo [Berthels 2008]
Substrates and products in Saccharomyces cerevisiae: D-fructose + ATP -> ADP + D-fructose 6-phosphate [Jacob 1991, Kopetzki 1982, Kopetzki 1985]; D-glucose + ATP -> ADP + D-glucose 6-phosphate [Jacob 1991, Herrero 1985, Machado de Domenech 1980, Siebenlist 1980, Kopetzki 1982, Kopetzki 1985, Mulcahy 2002]; D-fructose + ATP -> ADP + D-fructose 6-phosphate (hexokinases PI and PII phosphorylate fructose 2.5 and 1.5times faster than glucose, glucokinase: very low or no activity) [Herrero 1985]; D-mannose + ATP -> ADP + D-mannose 6-phosphate (glucokinase) [Herrero 1985]; glucokinase: not: fructose, galactose, sorbose, rhamnose, arabinose, mannitol, sorbitol, ribose [Herrero 1985]; ATP + 1,5-anhydro-D-glucitol -> ADP + 1,5-anhydro-D-glucitol 6-phosphate (weak) [Machado de Domenech 1980]; ATP + 1-thio-D-glucose -> ADP + 1-thio-D-glucose 6-phosphate (isoenzyme II, weak) [Machado de Domenech 1980]; ATP + 2-deoxy-2-fluoro-D-glucose -> ADP + 2-deoxy-2-fluoro-D-glucose 6-phosphate (good substrate) [Machado de Domenech 1980]; ATP + 3-deoxy-3-amino-D-glucose -> ADP + 3-deoxy-3-amino-D-glucose 6-phosphate (isoenzyme II, weak) [Machado de Domenech 1980]; ATP + 5-thio-D-glucose -> ADP + 5-thio-D-glucose 6-phosphate (very slow phosphorylation) [Machado de Domenech 1980]; ATP + D-mannosamine -> ADP + D-mannosamine 6-phosphate (fairly good substrate) [Machado de Domenech 1980]; CTP + D-glucose -> CDP + D-glucose 6-phosphate (35% of the activity with ATP) [Machado de Domenech 1980]; not: N-acetylmannosamine, 6-deoxy-6-aminoglucose [Machado de Domenech 1980]; D-mannose + ATP -> ADP + D-mannose 6-phosphate [Siebenlist 1980, Mulcahy 2002]; allosteric enzyme, catalyzes phosphoryl transfer from MgATP2- to the 6-OH group of a number of furanose- and pyranose-type compounds [Mulcahy 2002]; ATP + D-glucose -> ADP + D-glucose 6-phosphate [Gao 2003, Kumar 2004, Miller 2007, Wang 2009, Lilie 2011]; relatively nonspecific enzyme [Gao 2003]; ATP + D-fructose -> ADP + D-fructose 6-phosphate [Kumar 2004, Miller 2007]
Cofactors in Saccharomyces cerevisiae: ATP [Jacob 1991, Herrero 1985, Machado de Domenech 1980, Siebenlist 1980, Kopetzki 1982, Kopetzki 1985, Gao 2003, Kumar 2004, Romero 2005, Wang 2009]; ATP (activates, ATP-dependent enzyme) [Mulcahy 2002]
Metals and ions in Saccharomyces cerevisiae: Mg2+ [Gao 2003, Kumar 2004, Romero 2005]
Activators (+) in Saccharomyces cerevisiae: 3-phosphoglycerate (activates) [Mulcahy 2002]; citrate (allosteric activator) [Mulcahy 2002]; phosphate (activates) [Mulcahy 2002]
Inhibitors (-) in Saccharomyces cerevisiae: D-mannose (competitive to D-glucose; glucokinase) [Herrero 1985]; D-xylose (irreversible inactivation of the 3 isoenzymes, hexokinase PI inactivation requires ATP, hexokinase PII is inactivated by D-xylose without ATP, glucokinase is protected by ATP, competitive inhibitor of hexokinase PI and glucokinase, non-competitive inhibitor of hexokinase PII) [Herrero 1985]; 6-deoxy-D-glucose [Machado de Domenech 1980]; N-acetylmannosamine [Machado de Domenech 1980]; Triethyltin bromide (selective inhibitor, sugar substrates D-glucose and D-mannose protect) [Siebenlist 1980]; Mg2+ (uncomplexed) [Kopetzki 1982]; ATP (isoenzymes PII and PIIM are strongly inhibited by high physiological concentrations, 5 mM: 50% inhibition) [Kopetzki 1985]; D-mannose (competitive to D-glucose) [Mulcahy 2002]; ADP (competitive versus ATP, inhibition mode, 91.3% decreased activity) [Gao 2003]; AMP (51.4% decreased activity) [Gao 2003]; CoA (54.1% decreased activity) [Gao 2003]; D-glucose 1,6-diphosphate (15.7% decreased activity) [Gao 2003]; D-glucose 6-phosphate (54.3% decreased activity) [Gao 2003]; GDP (31.3% decreased activity) [Gao 2003]; multiplex inhibitor screening, mass spectrometry-based assay [Gao 2003]; oxidized glutathione (82.9% decreased activity) [Gao 2003]; reduced glutathione (54.5% decreased activity) [Gao 2003]; trehalose 6-phosphate (90.9% decreased activity) [Gao 2003]; UDP (51.9% decreased activity) [Gao 2003]; UDP-glucose (62.5% decreased activity) [Gao 2003]; Ni2+ (competitive versus ATP via replacement of Mg2+, noncompetitive versus D-glucose via a cysteine residue proximal to the D-glucose binding site, enzyme-nickel interactions with positive cooperativity via histidine residues, no saturation is reached, nickel binding induces conformational changes in the secondary structure of the enzyme modifying the monomer/dimer equilibrium and decreasing the activity, overview) [Romero 2005]; S-nitrosoglutathione (hexokinase is particularly susceptible to protein structure modifications when exposed to even low concentrations of S-nitrosoglutathione. Biologically relevant [S-nitrosoglutathione]/[hexokinase] causes a significant decrease in Vmax with glucose (but not with fructose), along with oxidation of 5 Met and nitration of 4 Tyr. Preincubation of hexokinase with glucose abrogates the effect of S-nitrosoglutathione whereas fructose is ineffective) [Miller 2007]; 3-bromo-2-oxopropionic acid [Wang 2009]; xylose (irreversible inactivation) [Bergdahl 2013]
Ki in Saccharomyces cerevisiae: 0.06 mM for D-mannose (glucokinase) [Herrero 1985]; 0.85 mM for D-xylose (glucokinase) [Herrero 1985]; 25 mM for D-xylose (hexokinase PI) [Herrero 1985]; 80 mM for D-xylose (hexokinase PII) [Herrero 1985]; 50 mM for 6-deoxy-D-glucose (at 37°C, pH 7.4) [Machado de Domenech 1980]; 50 mM for N-acetylmannosamine (at 37°C, pH 7.4) [Machado de Domenech 1980]; 0.122 mM for ADP (pH 7.5, 22°C, versus ATP, dependennt on Mg2+ concentration) [Gao 2003]; 4.87 mM for Ni2+ (pH 7.6, 37°C, versus ATP) [Romero 2005]; 9.97 mM for Ni2+ (pH 7.6, 37°C, versus D-glucose) [Romero 2005]; 1.99 mM for 3-bromo-2-oxopropionic acid [Wang 2009]
IC50 in Saccharomyces cerevisiae: 3.39 mM for 3-bromo-2-oxopropionic acid [Wang 2009]
KM in Saccharomyces cerevisiae: 0.04 mM for D-glucose (glucokinase) [Herrero 1985]; 0.04 mM for D-mannose (glucokinase) [Herrero 1985]; 0.12 mM for D-glucose (hexokinases PI and PII) [Herrero 1985]; 0.33 mM for D-fructose (hexokinases PI and PII) [Herrero 1985]; 0.2 mM for 2-deoxy-2-fluoro-D-glucose (at 37°C, pH 7.4) [Machado de Domenech 1980]; 4 mM for 5-thio-D-glucose [Machado de Domenech 1980]; 5 mM for D-mannosamine (at 37°C, pH 7.4) [Machado de Domenech 1980]; 5 mM for 1-thio-D-glucose (at 37°C, pH 7.4) [Machado de Domenech 1980]; 20 mM for 1,5-anhydro-D-glucitol (at 37°C, pH 7.4) [Machado de Domenech 1980]; 30 mM for 3-deoxy-3-amino-D-glucose (at 37°C, pH 7.4) [Machado de Domenech 1980]; values for isoenzymes [Kopetzki 1985]; kinetics, mass spectrometry-based assay, overview, the Mg2+ concentration influence the kinetics [Gao 2003]; 0.1 mM for ATP (pH 7.5, 22°C) [Gao 2003]; 0.13 mM for D-glucose (pH 7.5, 22°C) [Gao 2003]; 0.3 mM for D-glucose (S-nitrosoglutathione treated enzyme) [Miller 2007]; 0.47 mM for D-glucose [Miller 2007]; 2.9 mM for D-fructose [Miller 2007]; 2.9 mM for D-fructose (S-nitrosoglutathione treated enzyme) [Miller 2007]; osmolytes decrease kcat/KM in the order of decreasing efficiency NaCl, urea, trimethylamine N-oxide/glycerol, betaine. For the organic osmolytes this order correlates with the degree of exclusion from protein/water interfaces [Olsen 2007]; the osmolytes decreases kcat/KM in the order: NaCl/urea/trimethylamine-N-oxide dehydrate/glycerol/betaine. For the organic osmolytes this order correlates with the degree of exclusion from protein-water interfaces. Thus, the stronger the exclusion the weaker the perturbing effects on kcat/KM [Olsen 2007]; kinetic parameters of hexokinase activity in wine yeast strains [Berthels 2008]
kcat in Saccharomyces cerevisiae: 1.06 s-1 for D-glucose (pH 7.5, 22°C, soluble enzyme) [Gao 2003]; 1.67 s-1 for D-glucose (pH 7.5, 22°C, immobilized enzyme) [Gao 2003]; osmolytes decrease kcat/KM in the order ofedecreasing efficiency NaCl, urea, trimethylamine N-oxide/glycerol, betains. For the organic osmolytes this order correlates with the degree of exclusion from protein/water interfaces [Olsen 2007]; the osmolytes decreases kcat/KM in the order: NaCl/urea/trimethylamine-N-oxide dehydrate/glycerol/betaine. For the organic osmolytes this order correlates with the degree of exclusion from protein-water interfaces. Thus, the stronger the exclusion the weaker the perturbing effects on kcat/KM [Olsen 2007]; kinetic parameters of hexokinase activity in wine yeast strains [Berthels 2008]
Specific activity in Saccharomyces cerevisiae: 120 µmol/min/mg (commercial preparation) [Gao 2003]
Source tissue in Saccharomyces cerevisiae: commercial preparation [Gao 2003, Romero 2005]
Post-translational modification in Saccharomyces cerevisiae: isoenzyme PIIM derives from PII by a posttranslational event [Kopetzki 1985]
Variants in Saccharomyces cerevisiae: hex1 mutants with decreased hexokinase activity, hex2 mutants with increased hexokinase activity [Kopetzki 1985]; F159Y (mutant isolated in a sreen for variants with increased resistance to autophosphorylation by xylose. The mutant has 64% higher catalytic activity in the presence of xylose compared to the wild-type and is expected to be a key component for increasing the productivity of recombinant xylose-fermenting strains for bioethanol production from lignocellulosic feedstocks) [Bergdahl 2013]
Subunits in Saccharomyces cerevisiae: monomer (1 * 54000, both isoenzymes PI and PII, SDS-PAGE) [Jacob 1991]; More pH 3.5 and 38.9°C are conditions for low or no aggregation of the enzyme [Kumar 2004]; dimer (at lower Ni2+ concentration) [Romero 2005]; monomer (at very high Ni2+ concentration) [Romero 2005]; enzyme-nickel interactions modify the monomer/dimer equilibrium, overview [Romero 2005]; monomer [Lilie 2011]
Molecular weight in Saccharomyces cerevisiae: 54000 Da (1 * 54000, both isoenzymes PI and PII, SDS-PAGE) [Jacob 1991]; 55000-60000 Da (both isoenzymes PI and PII, FPLC gel filtration) [Jacob 1991]; 54000 Da [Lilie 2011]

References:
[Easterby 1982] Easterby, J.S.; Qadri, S.S. Hexokinase type II from rat skeletal muscle (1982), Methods Enzymol., 90, 11-15.
[Nakashima 1988] Nakashima, R.A.; Paggi, M.G.; Scott, L.J.; Pedersen, P.L. Purification and characterization of a bindable form of mitochondrial bound hexokinase from the highly glycolytic AS-30D rat hepatoma cell line (1988), Cancer Res., 48, 913-919.
[Hashimoto 2002] Hashimoto, M.; Wilson, J.E. Kinetic and regulatory properties of HK I+, a modified form of the type I isozyme of mammalian hexokinase in which interactions between the N- and C-terminal halves have been disrupted (2002), Arch. Biochem. Biophys., 399, 109-115.
[Serafini 1986] Serafini, G.; Magnani, M.; Stocchi, V.; Dacha, M.; Forniani, G. Rat red blood cell hexokinase purification, properties and age-dependence (1986), Mol. Cell. Biochem., 69, 179-185.
[Jacob 1991] Jacob, L.; Beecken, V.; Bartunik, L.J. Purification and crystallization of yeast hexokinase isoenzymes. Characterization of different forms by chromatofocusing (1991), J. Chromatogr., 587, 85-92.
[Vandercammen 1991] Vandercammen, A.; Van Schaftingen, E. Competitive inhibition of liver glucokinase by its regulatory protein (1991), Eur. J. Biochem., 200, 545-551.
[Nemat-Gorgani 1985] Nemat-Gorgani, M.; Wilson, J.E. Acidic phospholipids may inhibit rat brain hexokinase by interaction at the nucleotide binding site (1985), Arch. Biochem. Biophys., 236, 220-227.
[Herrero 1985] Herrero, R.F.P.; Moreno, F. Inhibition and inactivation of glucose-phosphorylating enzymes from Saccharomyces cerevisiae by D-xylose (1985), J. Gen. Microbiol., 131, 2705-2709.
[Machado de Domenech 1980] Machado de Domenech, E.E.; Sols, A. Specificity of hexokinases towards some uncommon substrates and inhibitors (1980), FEBS Lett., 119, 174-176.
[Siebenlist 1980] Siebenlist, K.R.; Taketa, F. Inhibition of red cell and yeast hexokinase by triethyltin bromide [(C2H5)3SnBr] (1980), Biochem. Biophys. Res. Commun., 95, 758-764.
[Kopetzki 1982] Kopetzki, E.; Entian, K.D. Purification of yeast hexokinase isoenzymes using affinity chromatography and chromatofocusing (1982), Anal. Biochem., 121, 181-185.
[Radojkovic 1987] Radojkovic, J.; Ureta, T. Hexokinase isoenzymes from the Novikoff hepatoma. Purification, kinetic and structural characterization, with emphasis on hexokinase C (1987), Biochem. J., 242, 895-903.
[Kopetzki 1985] Kopetzki, E.; Entian, K.D. Glucose repression and hexokinase isoenzymes in yeast. Isolation and characterization of a modified hexokinase PII isoenzyme (1985), Eur. J. Biochem., 146, 657-662.
[White 1989] White, T.K.; Wilson, J.E. Isolation and characterization of the discrete N- and C-terminal halves of rat brain hexokinase: retention of full catalytic activity in the isolated C-terminal half (1989), Arch. Biochem. Biophys., 274, 375-393.
[Mulcahy 2002] Mulcahy, P.; O'Flaherty, M.; Jennings, L.; Griffin, T. Application of kinetic-based biospecific affinity chromatographic systems to ATP-dependent enzymes: Studies with yeast hexokinase (2002), Anal. Biochem., 309, 279-292.
[Sui 2002] Sui, D.; Wilson, J.E. Purification of the type II and type III isozymes of rat hexokinase, expressed in yeast (2002), Protein Expr. Purif., 24, 83-89.
[Schuit 1999] Schuit, F.; Moens, K.; Heimberg, H.; Pipeleers, D. Cellular origin of hexokinase in pancreatic islets (1999), J. Biol. Chem., 274, 32803-32809.
[Muzi 2001] Muzi, M.; Freeman, S.D.; Burrows, R.C.; Wiseman, R.W.; Link, J.M.; Krohn, K.A.; Graham, M.M.; Spence, A.M. Kinetic characterization of hexokinase isoenzymes from glioma cells: Implications for FDG imaging of human brain tumors (2001), Nucl. Med. Biol., 28, 107-116.
[Sebastian 1999] Sebastian, S.; Wilson, J.E.; Mulichak, A.; Garavito, R.M. Allosteric regulation of type I hexokinase: A site-directed mutational study indicating location of the functional glucose 6-phosphate binding site in the N-terminal half of the enzyme (1999), Arch. Biochem. Biophys., 362, 203-210.
[Tu 1996] Tu, J.; Tuch, B.E. Glucose regulates the maximal velocities of glucokinase and glucose utilization in the immature fetal rat pancreatic islet (1996), Diabetes, 45, 1068-1075.
[Takeuchi 1996] Takeuchi, H.; Inoue, Y.; Ishihara, H.; Oka, Y. Overexpression of either liver type or pancreatic beta cell type glucokinase via recombinant adenovirus enhances glucose oxidation in isolated rat hepatocytes (1996), FEBS Lett., 393, 60-64.
[Roncero 2000] Roncero, I.; Alvarez, E.; Vazquez, P.; Blazquez, E. Functional glucokinase isoforms are expressed in rat brain (2000), J. Neurochem., 74, 1848-1857.
[Monasterio 2003] Monasterio, O.; Cardenas, M.L. Kinetic studies of rat liver hexokinase D ('glucokinase') in non-co-operative conditions show an ordered mechanism with MgADP as the last product to be released (2003), Biochem. J., 371, 29-38.
[Brocklehurst 2004] Brocklehurst, K.J.; Davies, R.A.; Agius, L. Differences in regulatory properties between human and rat glucokinase regulatory protein (2004), Biochem. J., 378, 693-697.
[Gao 2003] Gao, H.; Leary, J.A. Multiplex inhibitor screening and kinetic constant determinations for yeast hexokinase using mass spectrometry based assays (2003), J. Am. Soc. Mass Spectrom., 14, 173-181.
[Kumar 2004] Kumar, D.P.; Tiwari, A.; Bhat, R. Effect of pH on the stability and structure of yeast hexokinase A. Acidic amino acid residues in the cleft region are critical for the opening and the closing of the structure (2004), J. Biol. Chem., 279, 32093-32099.
[Romero 2005] Romero, C.S.; Olmo, R.; Teijon, C.; Blanco, M.D.; Teijon, J.M.; Romero, A. Structural and functional implications of the hexokinase-nickel interaction (2005), J. Inorg. Biochem., 99, 2395-2402.
[Grimsby 2003] Grimsby, J.; Sarabu, R.; Corbett, W.L.; Haynes, N.E.; Bizzarro, F.T.; Coffey, J.W.; Guertin, K.R.; Hilliard, D.W.; Kester, R.F.; Mahaney, P.E.; Marcus, L.; Qi, L.; Spence, C.L.; Tengi, J.; Magnuson, M.A.; Chu, C.A.; Dvorozniak, M.T.; Matschinsky, F.M.; Grippo, J.F. Allosteric activators of glucokinase: potential role in diabetes therapy (2003), Science, 301, 370-373.
[Southworth 2007] Southworth, R.; Davey, K.A.; Warley, A.; Garlick, P.B. A reevaluation of the roles of hexokinase I and II in the heart (2007), Am. J. Physiol. Heart Circ. Physiol., 292, H378-H386.
[Miller 2007] Miller, S.; Ross-Inta, C.; Giulivi, C. Kinetic and proteomic analyses of S-nitrosoglutathione-treated hexokinase A: consequences for cancer energy metabolism (2007), Amino Acids, 32, 593-602.
[Zelent 2005] Zelent, D.; Najafi, H.; Odili, S.; Buettger, C.; Weik-Collins, H.; Li, C.; Doliba, N.; Grimsby, J.; Matschinsky, F.M. Glucokinase and glucose homeostasis: proven concepts and new ideas (2005), Biochem. Soc. Trans., 33, 306-310.
[Olsen 2007] Olsen, S.N.; Ramlov, H.; Westh, P. Effects of osmolytes on hexokinase kinetics combined with macromolecular crowding Test of the osmolyte compatibility hypothesis towards crowded systems (2007), Comp. Biochem. Physiol. A, 148, 339-345.
[Baltrusch 2005] Baltrusch, S.; Francini, F.; Lenzen, S.; Tiedge, M. Interaction of glucokinase with the liver regulatory protein is conferred by leucine-asparagine motifs of the enzyme (2005), Diabetes, 54, 2829-2837.
[Marin-Hernandez 2006] Marin-Hernandez, A.; Rodriguez-Enriquez, S.; Vital-Gonzalez, P.A.; Flores-Rodriguez, F.L.; Macias-Silva, M.; Sosa-Garrocho, M.; Moreno-Sanchez, R. Determining and understanding the control of glycolysis in fast-growth tumor cells. Flux control by an over-expressed but strongly product-inhibited hexokinase (2006), FEBS J., 273, 1975-1988.
[Futamura 2006] Futamura, M.; Hosaka, H.; Kadotani, A.; Shimazaki, H.; Sasaki, K.; Ohyama, S.; Nishimura, T.; Eiki, J.; Nagata, Y. An allosteric activator of glucokinase impairs the interaction of glucokinase and glucokinase regulatory protein and regulates glucose metabolism (2006), J. Biol. Chem., 281, 37668-37674.
[Sanz 2007] Sanz, C.; Roncero, I.; Vazquez, P.; Navas, M.A.; Blazquez, E. Effects of glucose and insulin on glucokinase activity in rat hypothalamus (2007), J. Endocrinol., 193, 259-267.
[Sorenson 2007] Sorenson, R.L.; Stout, L.E.; Brelje, T.C.; Jetton, T.L.; Matschinsky, F.M. Immunohistochemical evidence for the presence of glucokinase in the gonadotropes and thyrotropes of the anterior pituitary gland of rat and monkey (2007), J. Histochem. Cytochem., 55, 555-566.
[Romero-Navarro 2006] Romero-Navarro, G.; Lopez-Aceves, T.; Rojas-Ochoa, A.; Fernandez Mejia, C. Effect of dichlorvos on hepatic and pancreatic glucokinase activity and gene expression, and on insulin mRNA levels (2006), Life Sci., 78, 1015-1020.
[Claeyssen 2007] Claeyssen, E.; Rivoal, J. Isozymes of plant hexokinase: occurrence, properties and functions (2007), Phytochemistry, 68, 709-731.
[Gharbi 2007] Gharbi, I.; Ricard, B.; Rolin, D.; Maucourt, M.; Andrieu, M.H.; Bizid, E.; Smiti, S.; Brouquisse, R. Effect of hexokinase activity on tomato root metabolism during prolonged hypoxia (2007), Plant Cell Environ., 30, 508-517.
[Berthels 2008] Berthels, N.J.; Cordero Otero, R.R.; Bauer, F.F.; Pretorius, I.S.; Thevelein, J.M. Correlation between glucose/fructose discrepancy and hexokinase kinetic properties in different Saccharomyces cerevisiae wine yeast strains (2008), Appl. Microbiol. Biotechnol., 77, 1083-1091.
[Zhang 2008] Zhang, Y.; Bulur, N.; Peltier, S.; Carpentier, Y.A.; Malaisse, W.J.; Sener, A. Long-chain fatty acyl-coenzyme A-induced inhibition of glucokinase in pancreatic islets from rats depleted in long-chain polyunsaturated omega3 fatty acids (2008), Cell Biochem. Funct., 26, 233-237.
[Wang 2008] Wang, Z.; Gardiner, N.J.; Fernyhough, P. Blockade of hexokinase activity and binding to mitochondria inhibits neurite outgrowth in cultured adult rat sensory neurons (2008), Neurosci. Lett., 434, 6-11.
[Kuser 2008] Kuser, P.; Cupri, F.; Bleicher, L.; Polikarpov, I. Crystal structure of yeast hexokinase PI in complex with glucose: A classical "induced fit" example revised (2008), Proteins, 72, 731-740.
[Zhuravliova 2009] Zhuravliova, E.; Barbakadze, T.; Zaalishvili, E.; Chipashvili, M.; Koshoridze, N.; Mikeladze, D. Social isolation in rats inhibits oxidative metabolism, decreases the content of mitochondrial K-Ras and activates mitochondrial hexokinase (2009), Behav. Brain Res., 205, 377-383.
[Agius 2008] Agius, L. Glucokinase and molecular aspects of liver glycogen metabolism (2008), Biochem. J., 414, 1-18.
[Nishimura 2009] Nishimura, T.; Iino, T.; Mitsuya, M.; Bamba, M.; Watanabe, H.; Tsukahara, D.; Kamata, K.; Sasaki, K.; Ohyama, S.; Hosaka, H.; Futamura, M.; Nagata, Y.; Eiki, J. Identification of novel and potent 2-amino benzamide derivatives as allosteric glucokinase activators (2009), Bioorg. Med. Chem. Lett., 19, 1357-1360.
[Iynedjian 2009] Iynedjian, P.B. Molecular physiology of mammalian glucokinase (2009), Cell. Mol. Life Sci., 66, 27-42.
[Wei 2009] Wei, P.; Shi, M.; Barnum, S.; Cho, H.; Carlson, T.; Fraser, J.D. Effects of glucokinase activators GKA50 and LY2121260 on proliferation and apoptosis in pancreatic INS-1 beta cells (2009), Diabetologia, 52, 2142-2150.
[Wang 2009] Wang, T.; Kang, J. Hexokinase inhibitor screening based on adenosine 5-diphosphate determination by electrophoretically mediated microanalysis (2009), Electrophoresis, 30, 1349-1354.
[Cifuentes 2008] Cifuentes, D.; Martinez-Pons, C.; Garcia-Rocha, M.; Galina, A.; Ribas de Pouplana, L.; Guinovart, J.J. Hepatic glycogen synthesis in the absence of glucokinase: the case of embryonic liver (2008), J. Biol. Chem., 283, 5642-5649.
[Polakof 2009b] Polakof, S.; Miguez, J.M.; Soengas, J.L. A hepatic protein modulates glucokinase activity in fish and avian liver: a comparative study (2009), J. Comp. Physiol. B, 179, 643-652.
[Genabai 2009] Genabai, N.K.; Vavaiya, K.V.; Briski, K.P. Adaptation of glucokinase gene expression in the rat dorsal vagal complex in a model for recurrent intermediate insulin-induced hypoglycemia: impact of gender (2009), J. Mol. Neurosci., 37, 80-85.
[Roncero 2009] Roncero, I.; Sanz, C.; Alvarez, E.; Vazquez, P.; Barrio, P.A.; Blazquez, E. Glucokinase and glucokinase regulatory proteins are functionally coexpressed before birth in the rat brain (2009), J. Neuroendocrinol., 21, 973-981.
[Vilches-Flores 2009] Vilches-Flores, A.; Tovar, A.R.; Marin-Hernandez, A.; Rojas-Ochoa, A.; Fernandez-Mejia, C. Biotin increases glucokinase expression via soluble guanylate cyclase/protein kinase G, adenosine triphosphate production and autocrine action of insulin in pancreatic rat islets (2009), J. Nutr. Biochem., 21, 606-612.
[Hiskett 2009] Hiskett, E.K.; Suwitheechon, O.U.; Lindbloom-Hawley, S.; Boyle, D.L.; Schermerhorn, T. Lack of glucokinase regulatory protein expression may contribute to low glucokinase activity in feline liver (2009), Vet. Res. Commun., 33, 227-240.
[John 2011] John, S.; Weiss, J.N.; Ribalet, B. Subcellular localization of hexokinases I and II directs the metabolic fate of glucose (2011), PLoS ONE, 6, e17674.
[Mergenthaler 2012] Mergenthaler, P.; Kahl, A.; Kamitz, A.; van Laak, V.; Stohlmann, K.; Thomsen, S.; Klawitter, H.; Przesdzing, I.; Neeb, L.; Freyer, D.; Priller, J.; Collins, T.J.; Megow, D.; Dirnagl, U.; Andrews, D.W.; Meisel, A. Mitochondrial hexokinase II (HKII) and phosphoprotein enriched in astrocytes (PEA15) form a molecular switch governing cellular fate depending on the metabolic state (2012), Proc. Natl. Acad. Sci. USA, 109, 1518-1523.
[Lilie 2011] Lilie, H.; Baer, D.; Kettner, K.; Weininger, U.; Balbach, J.; Naumann, M.; Mueller, E.C.; Otto, A.; Gast, K.; Golbik, R.; Kriegel, T. Yeast hexokinase isoenzyme ScHxk2: stability of a two-domain protein with discontinuous domains (2011), Protein Eng. Des. Sel., 24, 79-87.
[Roberts 2014] Roberts, D.J.; Tan-Sah, V.P.; Ding, E.Y.; Smith, J.M.; Miyamoto, S. Hexokinase-II positively regulates glucose starvation-induced autophagy through TORC1 inhibition (2014), Mol. Cell, 53, 521-533.
[Bergdahl 2013] Bergdahl, B.; Sandstroem, A.G.; Borgstroem, C.; Boonyawan, T.; van Niel, E.W.; Gorwa-Grauslund, M.F. Engineering yeast hexokinase 2 for improved tolerance toward xylose-induced inactivation (2013), PLoS ONE, 8, e75055.
[Ziamajidi 2017] Ziamajidi, N.; Jamshidi, S.; Ehsani-Zonouz, A. In-silico and in-vitro investigation on the phenylalanine metabolites' interactions with hexokinase of Rat's brain mitochondria (2017), J. Bioenerg. Biomembr., 49, 139-147 .